Biosynthetic pathway of TIA in C
Jasmonic Acid Effect on the Fatty Acid and Terpenoid Indole Alkaloid Accumulation in Cell Suspension Cultures of Catharanthus roseus. Guitele Dalia Goldhaber-Pasillas, et al. Molecules. 2014 Jul;19(7):10242-10260. PMC6271271, Scheme 1

Biosynthetic pathway of TIA in C. roseus (modified from []). Broken arrows indicate multiple enzymatic reactions. Enzymes with their corresponding cloned gene are indicated. Genes previously reported to be regulated by ORCA3 are indicated in gray boxes.
